iIT341: Spermidine Biosynthesis
Organism: Helicobacter pylori 26695
6 reactions and 3 genes.

1. Arginine decarboxylase, EC 4.1.1.19
   L-Arginine + H+ → Agmatine + CO2  (cytosol)
   Genes: HP0422
   Rhea 17641, 17642; KEGG R00566; MetaNetX MNXR95940

2. Agmatinase, EC 3.5.3.11
   Agmatine + H2O → Putrescine + Urea  (cytosol)
   Rhea 13929, 13931; KEGG R01157; MetaNetX MNXR95554

3. Spermidine synthase, EC 2.5.1.16
   S-Adenosylmethioninamine + Putrescine → 5-Methylthioadenosine + H+ + Spermidine  (cytosol)
   Genes: speE
   Rhea 12724, 12721; KEGG R01920; MetaNetX MNXR95860

4. Spermine synthase, EC 2.5.1.22, 2.5.1.16
   S-Adenosylmethioninamine + Spermidine → 5-Methylthioadenosine + H+ + Spermine  (cytosol)
   Genes: speE
   Rhea 19976, 19973; KEGG R02869; MetaNetX MNXR96042

5. Methionine adenosyltransferase, EC 2.5.1.6
   ATP + H2O + L-Methionine → S-Adenosyl-L-methionine + Phosphate + Diphosphate  (cytosol)
   Genes: HP0197
   Rhea 21082, 21081; KEGG R00177; MetaNetX MNXR101407

6. Adenosylmethionine decarboxylase, EC 4.1.1.50
   S-Adenosyl-L-methionine + H+ ⇌ S-Adenosylmethioninamine + CO2  (cytosol)
   Rhea 15982, 15983; KEGG R00178; MetaNetX MNXR95455

Genes: HP0422, HP0197, speE